Human PNP activity, different substrates
GO-CAM causal activity model. Organism: Homo sapiens.
Gene products: PNP

Activities:
1. purine-nucleoside phosphorylase activity, enabled by PNP [PMID 6771276]
   input: inosine [PMID 6771276]
2. purine-nucleoside phosphorylase activity, enabled by PNP [PMID 5056638]
   input: guanosine [PMID 5056638]
3. purine-nucleoside phosphorylase activity, enabled by PNP [PMID 6771276]
   input: 2'-deoxyinosine [PMID 6771276]
4. purine-nucleoside phosphorylase activity, enabled by PNP [PMID 6771276]
   input: 2'-deoxyguanosine [PMID 6771276]
Other statements:
- PNP
- guanosine
- inosine
- purine-nucleoside phosphorylase activity